Type: protein
Organism: Homo sapiens

Curated causal relations that act on it:
1. JNK (protein family: MAPK8, MAPK9, MAPK10) down-regulates [this protein] by phosphorylation.
  Evidence (PMID 18553930; Homo sapiens; inferred from 70% family members): Specific phosphorylation of pp2czeta at ser (92) by stress-activated jnk attenuates its phosphatase activity in cells.
2. MAPK10 (Mitogen-activated protein kinase 10) down-regulates [this protein] by phosphorylation at Ser93 (HAGRAVQsPPDTGRR).
  Evidence (PMID 18553930; Homo sapiens): Specific phosphorylation of pp2czeta at ser (92) by stress-activated jnk attenuates its phosphatase activity in cells.
3. MAPK8 (Mitogen-activated protein kinase 8) down-regulates [this protein] by phosphorylation at Ser93 (HAGRAVQsPPDTGRR).
  Evidence (PMID 18553930; Homo sapiens): Specific phosphorylation of pp2czeta at ser (92) by stress-activated jnk attenuates its phosphatase activity in cells.
4. MAPK9 (Mitogen-activated protein kinase 9) down-regulates [this protein] by phosphorylation at Ser93 (HAGRAVQsPPDTGRR).
  Evidence (PMID 18553930; Homo sapiens): Specific phosphorylation of pp2czeta at ser (92) by stress-activated jnk attenuates its phosphatase activity in cells.

Regulated entity: PPM1J
Identifier: Q5JR12
Protein name: Protein phosphatase 1J